Galactose metabolism in Mycoplasmoides pneumoniae M129
Subsystem of OptFlux repository model iJW145, a genome-scale metabolic model of Mycoplasmoides pneumoniae M129. It holds 1 reaction and 1 gene.
The model file names no subsystems; reactions are grouped by the subsystem or pathway that their identifiers have in BiGG, VMH, KEGG or MetaCyc, so a group may be only a fragment of its pathway.

- UDPglucose ⇌ UDP-D-galactose in the cytosol. UDPglucose 4-epimerase, encoded by MPN257. KEGG R00291.